butane-1-sulfonate + FMNH2 + O2 = butanal + FMN + sulfite + H2O + 2 H(+)
Rhea reaction RHEA:29735

Left side:
- butane-1-sulfonate: CHEBI:61911; formula C4H9O3S, charge -1; SMILES CCCCS(=O)(=O)[O-]
- FMNH2 [FMNH2(2−)]: CHEBI:57618; formula C17H21N4O9P, charge -2; SMILES Cc1cc2c(cc1C)N(C[C@H](O)[C@H](O)[C@H](O)COP(=O)([O-])[O-])c1[nH]c(=O)[nH]c(=O)c1N2
- O2 [dioxygen]: CHEBI:15379; formula O2, charge 0; SMILES O=O
Right side:
- butanal: CHEBI:15743; formula C4H8O, charge 0; SMILES CCCC=O
- FMN [FMN(3−)]: CHEBI:58210; formula C17H18N4O9P, charge -3; SMILES Cc1cc2nc3c(=O)[n-]c(=O)nc-3n(C[C@H](O)[C@H](O)[C@H](O)COP(=O)([O-])[O-])c2cc1C
- sulfite: CHEBI:17359; formula O3S, charge -2; SMILES O=S([O-])[O-]
- H2O [water]: CHEBI:15377; formula H2O, charge 0; SMILES O
- 2 x H(+) [hydron]: CHEBI:15378; formula H, charge 1; SMILES [H+]
Reaction SMILES (left to right): CCCCS(=O)(=O)[O-].CC1=C(C)C=C2C(=C1)NC1=C(NC(=O)NC1=O)N2C[C@H](O)[C@H](O)[C@H](O)COP(=O)([O-])[O-].O=O>>[H]C(=O)CCC.CC1=C(C)C=C2C(=C1)/N=C1/C(=O)[N-]C(=O)N=C1N2C[C@H](O)[C@H](O)[C@H](O)COP(=O)([O-])[O-].O=S([O-])[O-].[H]O[H].[H+].[H+]
Status: approved, chemically balanced.

Literature: PMID:10480865
